Compound: Dimethyl citraconate
KEGG compound C05126
Also called: Citraconic acid dimethyl ester; 2-Butenedioic acid, 2-methyl-, dimethyl ester, (Z)-; Citraconate de dimethyle; Citraconic acid, dimethyl ester; Dimethyl methylmaleate; Methylmaleic acid, dimethyl ester

## Properties
- Formula: C7H10O4
- Exact mass: 158.0579
- Mol weight: 158.1519

## Cross-references
- CAS: 617-54-9
- PubChem: 7547
- ChEBI: 4607
- NIKKAJI: J16.836J
